MNXR198433: reaction in the MetaNetX namespace

Reaction: mupirocin C1 + H(+) + NADPH = NADP(+) + mupirocin F1
Mass and charge balanced.
Compounds:
- mupirocin C1 (MNXM1372375; metacycM:CPD-21463), C26H39O9, charge -1, SMILES C/C(=C\C(=O)OCCCCCCCCC(=O)[O-])C[C@@H]1OCC(CC2OC2[C@@H](C)[C@H](C)O)=C(O)C1=O
- H(+) (MNXM1; mnx:PROTON), H, charge 1, SMILES [H+]
- NADPH (MNXM738702; chebi:57783), C21H26N7O17P3, charge -4, SMILES NC(=O)C1=CN([C@@H]2O[C@H](COP(=O)([O-])OP(=O)([O-])OC[C@H]3O[C@@H](N4C=NC5=C4N=CN=C5N)[C@H](OP(=O)([O-])[O-])[C@@H]3O)[C@@H](O)[C@H]2O)C=CC1
- NADP(+) (MNXM5; chebi:58349), C21H25N7O17P3, charge -3, SMILES NC(=O)C1=CC=C[N+]([C@@H]2O[C@H](COP(=O)([O-])OP(=O)([O-])OC[C@H]3O[C@@H](N4C=NC5=C4N=CN=C5N)[C@H](OP(=O)([O-])[O-])[C@@H]3O)[C@@H](O)[C@H]2O)=C1
- mupirocin F1 (MNXM819122; metacycM:CPD-21462), C26H41O9, charge -1, SMILES C/C(=C\C(=O)OCCCCCCCCC(=O)[O-])C[C@@H]1OC[C@H](CC2OC2[C@@H](C)[C@H](C)O)C(=O)[C@H]1O
EC numbers: 1.1.1.M50

The same reaction in each source database:
- MetaCyc RXN-19874: mupirocin F1 + NADP+ <= mupirocin C1 + NADPH + H+
